Bat cells mount an antiviral response to RNA viruses, but limit the expression of inflammatory cytokines
Novel Insights Into Immune Systems of Bats. Arinjay Banerjee, et al. Front Immunol. 2020;11:26. PMC7025585, F1

Bat cells mount an antiviral response to RNA viruses, but limit the expression of inflammatory cytokines. Infection with RNA viruses, such as Sendai virus, or transfecting cells with surrogate double-stranded RNA [poly(I:C)] or single-stranded RNA is detected by Toll-like receptors (TLRs) 3, 7 and 8 or cytosolic receptors retinoic acid-inducible gene-I (RIG-I) and melanoma differentiation-associated protein 5 (MDA5). Activation of these receptors activate downstream adaptor proteins, such as mitochondrial antiviral signaling protein (MAVS). Adaptor proteins activate cellular kinases, such as TANK-binding kinase 1 protein (TBK1), which in-turn activate interferon regulatory factor 3 (IRF3) or IRF7 and nuclear factor kappa-light-chain-enhancer of activated B cells (NFκB) to stimulate the expression of interferons (IFNs), such as IFNs α, β, ω, κ, and λ, and pro-inflammatory cytokines, such as IL8, TNFα, and IL1β, respectively. IFNs bind to interferon α/β receptors (IFNAR; IFNAR1 and IFNAR2) on infected and neighboring cells to activate the JAK-STAT signaling pathway via kinases such as Janus kinase 1 (Jak1) and tyrosine kinase 2 (Tyk2) that phosphorylate signal transducer and activator of transcription (STAT) proteins. Phosphorylated STAT proteins (STAT1 and STAT2) merge with IRF9 and induce the expression of interferon stimulated genes (ISGs), such as OAS1 and Mx1. However, unlike in human cells, the parallel activation of pro-inflammatory cytokines is dampened in bat cells. c-Rel, a protein from the NFκB family of proteins binds to the TNFα promoter to inhibit activation of this pro-inflammatory cytokine in E. fuscus cells (). The bat NLRP3 inflammasome activation is dampened, reducing the ability of bat cells to produce IL1β, a key inflammatory cytokine (). In the figure, red arrows indicate a dampened response in the pathway, relative to human cells. Question marks (?) highlight pathways and molecular homologs that have not been characterized or identified in bats. The data have been compiled from studies in different species and one finding may not represent a universal bat response. ER, endoplasmic reticulum.

Possible Homo sapiens genes, matched automatically to the figure's text: RIGI, MAVS, TLR7, STAT2, IRF3, TNF, NLRP3
Possible Mus musculus genes, matched automatically to the figure's text: Rigi, Mavs, cir, Tlr7, Stat2, Irf3, nd, Tnf, Nlrp3
